Scheme summarizing the signaling pathway through which PKD mediates NFKB activation and the role of PKD in multiple pathological processes associated with pancreatitis
Novel Small Molecule Inhibitors of Protein Kinase D Suppress NF-kappaB Activation and Attenuate the Severity of Rat Cerulein Pancreatitis. Jingzhen Yuan, et al. Front Physiol. 2017;8:1014. PMC5725929, F8

A scheme summarizing the signaling pathway through which PKD mediates NF-κB activation and the role of PKD in multiple pathological processes associated with pancreatitis. Our previous studies identified PKD as a convergent point for PKCδ and ε activation in the signal pathways initiated through CCK or CCh G-protein receptors and mediated NF-κB activation in pancreatic acinar cells (Yuan et al., ). Here with both in vitro and in vivo rat pancreatitis models, we found that activated PKD regulates NF-κB activation in CCK/cerulein-induced pancreatitis through promoting IκB protein phosphorylation and degradation. Activation of NF-κB results in inflammation and pancreatitis. Small molecule PKD inhibitors can block this pathobiologic process. This scheme also summarized the role of PKD in multiple pathological processes associated with pancreatitis. CCK/cerulein-induced PKD activation promotes necrosis in pancreatitis by regulating multiple cell death signaling proteins (Yuan et al., ); Active PKD also mediates amylase secretion and zymogen activation through regulating cathepsin B (Thrower et al., ). These pathologic responses can be blocked when PKD is inhibited by small molecule PKD inhibitors, resulting in amelioration of the severity of pancreatitis. All these effects indicate that PKD may represent a potential therapeutic target in pancreatitis. See the text and references (Yuan et al., , ; Thrower et al., ) for details.

Text mining of the figure suggests these Homo sapiens genes: CCK, RIPK2, PRKCE, PRKD1, PKD1, CHUK, IKBKB, IKBKG, IKBKE, TBK1, CTSA, CTSB, CTSC, CTSD, CTSE, CTSF, CTSG, CTSH, CTSK, CTSL, CTSO, CTSS, CTSV, CTSW, CTSZ, NFKB1, CXCL10, CXCL11, CXCL12, CXCL13, CXCL14, CXCL9, PF4, CXCL1, CXCL2, CXCL3, CXCL5, CXCL6, CXCL8, PPBP
